Pathway figure: A model illustrating the positive and negative regulation of PanK2 activity
Paper: Activation of human mitochondrial pantothenate kinase 2 by palmitoylcarnitine. Roberta Leonardi, et al. Proc Natl Acad Sci U S A. 2007 Jan 30;104(5):1494-1499. PMC1785270, Fig. 6
Possible Homo sapiens genes, matched automatically to the figure's text: PPAN, PANK2, PANK3, PANK1, CPT2

Caption: A model illustrating the positive and negative regulation of PanK2 activity. Human PanK2 is proposed to localize in the IMS of mitochondria, where it phosphorylates pantothenate (Pan) to form 4′-phosphopantothenate (P-Pan). P-Pan translocates to the cytosol and is converted to CoA by the CoA biosynthetic pathway. Fatty acid β-oxidation in the matrix requires the carnitine shuttle system, which converts acyl-CoA to acylcarnitine in the IMS by the action of carnitine palmitoyltransferase I (CPTI); acylcarnitine is shuttled into the matrix by the carnitine:acylcarnitine translocase (CT) and converted back to acyl-CoA by carnitine palmitoyltransferase II (CPTII). Acyl-CoAs, including acetyl-CoA (Ac-CoA), potently inhibit PanK2 activity by competing with the ATP substrate. Palmitoylcarnitine reverses the acetyl-CoA inhibition on PanK2 by competing with acetyl-CoA for the enzyme. The existence of both negative and positive regulation of PanK2 activity provides a mechanism to ensure ample supply of CoA for β-oxidation by controlling the activity of the mitochondria-localized PanK2, a rate-limiting step in the CoA biosynthetic pathway. OMM, outer mitochondrial membrane; IMM, inner mitochondrial membrane.
